Janus kinase signaling as risk factor and therapeutic target for severe SARS‐CoV‐2 infection
Janus kinase signaling as risk factor and therapeutic target for severe SARS‐CoV‐2 infection. Farzan Solimani, et al. Eur J Immunol. 2021 May;51(5):1071-1075. PMC8250126, F1

Importance of cytokine signaling through Janus kinases (JAK) during SARS‐CoV‐2 lung infection. Viral endocytosis in lung epithelial cells begins through the ACE2 receptor, which is regulated by IFN signaling. The initial antiviral response mediated by type I/III IFNs and downstream JAK/STAT signaling is impaired in severely ill patients. In these patients with progressive disease, SARS‐CoV‐2 infection triggers an excessive immune reaction with release of multiple pro‐inflammatory cytokines such as IL‐2, IL‐6, granulocyte colony stimulating factor (G‐CSF) that signal through the JAK/STAT pathway, and others like TNF. Infiltrating macrophages and neutrophils contribute to lung injury. A genetic susceptibility with polymorphisms in or near the genes for IFNAR2 and TKY2, respectively, and, the development of autoantibodies against IFNs favor the inflammatory profile in severely ill patients. The JAK1/JAK2 inhibitor baricitinib exerts antiviral effects by hampering virus endocytosis and profound anti‐inflammatory effects in severely ill patients by blocking cytokine signaling.

Text mining of the figure suggests these Homo sapiens genes: JAK1, JAK2, ACE2, TNF
